OR2M7 (olfactory receptor, family 2, subfamily M, member 7)
Signalling relations curated in SPIKE. Organism: Homo sapiens.

- Member of: Olfactory receptors-F2 (family)